A drug

[Properties]
- Formula: C16H18N2. C4H4O4
- Exact mass: 354.1580
- Mol weight: 354.40

[Efficacy]
- Antidepressant, Selective noradrenaline reuptake inhibitor (NRI)

[Targets]
- SLC6A2 (NAT1)

[Pathways of the targets]
- Synaptic vesicle cycle (hsa04721)

[Class]
- Neuropsychiatric agent
- DG03085  Selective norepinephrine reuptake inhibitor (NRI)

The drug described above: Nomifensine maleate (USAN)
KEGG drug D05200
Also called: Merital (TN)

[Classification]
- Anatomical Therapeutic Chemical (ATC) classification > N NERVOUS SYSTEM > N06 PSYCHOANALEPTICS > N06A ANTIDEPRESSANTS > N06AX Other antidepressants > N06AX04 Nomifensine
- Drug groups > Neuropsychiatric agent > DG03085  Selective norepinephrine reuptake inhibitor (NRI)
- Target-based classification of drugs > Transporters > Solute carrier family > SLC6 > SLC6A2 (NAT1)

[Comment]
- ATC code: N06AX04

[Cross-references]
- CAS: 32795-47-4
- PubChem: 47206919
- LigandBox: D05200
- NIKKAJI: J321.619E
